A compound

[Properties]
* Formula: C12H23OSR

[Reactions]
* this compound + H2O <=> Acyl-carrier protein + Dodecanoic acid (R04014, EC 3.1.2.14, 3.1.2.21)
* this compound + NAD+ <=> trans-Dodec-2-enoyl-[acp] + NADH + H+ (R04724, EC 1.3.1.9, 2.3.1.-)
* this compound + NADP+ <=> trans-Dodec-2-enoyl-[acp] + NADPH + H+ (R04725, EC 1.3.1.10, 1.3.1.104)
* this compound + Malonyl-[acyl-carrier protein] <=> 3-Oxotetradecanoyl-[acp] + CO2 + Acyl-carrier protein (R04726, EC 2.3.1.179, 2.3.1.41)
* this compound + KDO2-lipid IVA <=> Lauroyl-KDO2-lipid IV(A) + Acyl-carrier protein (R05146, EC 2.3.1.241)
* Malonyl-CoA + Acetyl-CoA <=> this compound (R11671)

[Pathways]
* Fatty acid biosynthesis (map00061)
* Prodigiosin biosynthesis (map00333)
* Lipopolysaccharide biosynthesis (map00540)
* Metabolic pathways (map01100)
* Biosynthesis of secondary metabolites (map01110)
* Fatty acid metabolism (map01212)

[Modules]
* Fatty acid biosynthesis, elongation (M00083)
* Undecylprodigiosin biosynthesis, L-proline => undecylprodigiosin (M00838)

[Classification]
* Lipids > FA  Fatty acyls > FA07 Fatty esters > FA0706 Fatty acyl ACPs

This compound is Dodecanoyl-[acyl-carrier protein].
KEGG compound C05223
Also called: Dodecanoyl-[acp]; Lauroyl-[acyl-carrier protein]

[Comment]
* Generic compound in reaction hierarchy

[Cross-references]
* PubChem: 7620
